# 3-carboxymethyl-3-hydroxy-acyl-[acp] synthase
KEGG ortholog K15311
Symbol: pksG, curD, aprE, corE
EC: 2.3.3.22

[Functional classification]
- KEGG Orthology (KO) > Brite Hierarchies > Protein families: metabolism > Polyketide biosynthesis proteins
- Enzymes > 2. Transferases > 2.3  Acyltransferases > 2.3.3  Acyl groups converted into alkyl groups on transfer > 2.3.3.22  3-carboxymethyl-3-hydroxy-acyl-[acp] synthase
- Polyketide biosynthesis proteins > Polyketide tailoring proteins > beta-Branched incorporating proteins

[Genes in model organisms]
- Bacillus subtilis subsp. subtilis 168: pksG

[Cross-references]
- COG: COG3425

[References]
- Chen XH et al. Structural and functional characterization of three polyketide synthase gene clusters in Bacillus amyloliquefaciens FZB 42. J Bacteriol 188:4024-36 (2006) doi:10.1128/JB.00052-06
- Calderone CT et al. Convergence of isoprene and polyketide biosynthetic machinery: isoprenyl-S-carrier proteins in the pksX pathway of Bacillus subtilis. Proc Natl Acad Sci U S A 103:8977-82 (2006) doi:10.1073/pnas.0603148103
- Calderone CT. Isoprenoid-like alkylations in polyketide biosynthesis. Nat Prod Rep 25:845-53 (2008) doi:10.1039/b807243d
- Maloney FP et al. Anatomy of the beta-branching enzyme of polyketide biosynthesis and its interaction with an acyl-ACP substrate. Proc Natl Acad Sci U S A 113:10316-21 (2016) doi:10.1073/pnas.1607210113
- Grindberg RV et al. Single cell genome amplification accelerates identification of the apratoxin biosynthetic pathway from a complex microbial assemblage. PLoS One 6:e18565 (2011) doi:10.1371/journal.pone.0018565
- Erol O et al. Biosynthesis of the myxobacterial antibiotic corallopyronin A. Chembiochem 11:1253-65 (2010) doi:10.1002/cbic.201000085
